CILK1
Type: protein
Organism: Homo sapiens
Identifier: Q9UPZ9
Protein name: Serine/threonine-protein kinase ICK

Curated causal relations that act on it:
CDK20 (Cyclin-dependent kinase 20) up-regulates CILK1 by phosphorylation at Thr157 (IRSKPPYtDYVSTRW).
  Evidence (PMID 15988018; Homo sapiens): Recombinant cak1p phosphorylates thr-157 in the tdy motif of recombinant ick and activates its activity in vitro.

CILK1 (Serine/threonine-protein kinase ICK) up-regulates CILK1 by phosphorylation at Tyr159 (SKPPYTDyVSTRWYR).
  Evidence (PMID 15988018; Homo sapiens): Ick is activated by dual phosphorylation of the tdy motif. Phosphorylation of tyr-159 in the tdy motif requires ick autokinase activity

PPP2CA (Serine/threonine-protein phosphatase 2A catalytic subunit alpha isoform) down-regulates CILK1 by dephosphorylation at Tyr159 (SKPPYTDyVSTRWYR), Thr157 (IRSKPPYtDYVSTRW).
  Evidence (PMID 15988018; Homo sapiens): In addition, mass spectrometry showed that pp2a treatment completely abolished the dually phosphorylated form, leaving only the singly phosphorylated form (data not shown). We conclude that a portion of ick in unstimulated and asynchronized hek293t cells is dually phosphorylated on the tdy motif.

PPP5C (Serine/threonine-protein phosphatase 5) down-regulates the activity of CILK1 by dephosphorylation at Thr157 (IRSKPPYtDYVSTRW).
  Evidence (PMID 16954377; Homo sapiens): MAK and MRK require dual phosphorylation in a TDY motif catalyzed by an unidentified human threonine kinase and tyrosine autophosphorylation.  Protein phosphatase 5 (PP5) interacts with MRK in a complex and dephosphorylates MRK at T157 in vitro and in situ.

FGFR3 (Fibroblast growth factor receptor 3) down-regulates the activity of CILK1 by phosphorylation at Tyr15 (RQLGDGTyGSVLLGR).
  Evidence (PMID 30782830; in vitro): FGF signaling partially abolished ICK's kinase activity, through FGFR-mediated ICK phosphorylation at conserved residue Tyr15, which interfered with optimal ATP binding.